AMD1 (SGD:S000004498)
GO-CAM causal activity model. Organism: Saccharomyces cerevisiae S288C.

Annotated activities:
- AMD1 has AMP deaminase activity [direct assay, mutant phenotype: PMID 2690949]
- AMD1 acts in purine nucleotide interconversion [mutant phenotype: PMID 19635936]
- AMD1 acts in purine nucleotide metabolic process [genetic interaction, mutant phenotype: PMID 15869715, PMID 18433446, PMID 19635936, PMID 20087341]
- AMD1 has zinc ion binding [automatically integrated combinatorial: PMID 30358795]
Other statements:
- AMD1 (located in cytoplasm) [high throughput direct assay: PMID 14562095]